(R)-mevalonate biosynthesis in Halobacterium salinarum (strain ATCC 29341 / DSM 671 / R1)

Class: Metabolic intermediate biosynthesis

Sub-pathway: (R)-mevalonate from acetyl-CoA
Step 3 of 3: 3-hydroxy-3-methylglutaryl-coenzyme A reductase, gene hmgA (OE_3637R), UniProt B0R6J9, EC 1.1.1.34
  (R)-mevalonate + 2 NADP(+) + CoA = (3S)-3-hydroxy-3-methylglutaryl-CoA + 2 NADPH + 2 H(+) [RHEA:15989] PMID:3633268
  Regulation: Is competitively inhibited by lovastatin (formerly called mevinolin). Lovastatin also blocks the growth of H.salinarum, and this effect is reversed by addition of mevalonate, indicating the critical role that the mevalonate pathway plays in isoprenoid biosynthesis by these archaea.
  Location: Cytoplasm
  Evidence for the pathway: experimental (PMID:3633268)
